A KEGG ortholog group

This ortholog is MFS transporter, SIT family, siderochrome iron transporter 2.
KEGG ortholog K29225
Symbol: SIT2
